CYP2E1 activation and formation of protein adducts leading to neurodegeneration
Organism: Homo sapiens. WikiPathways WP5692.
Classified as: brain disease pathway

Molecular Adverse Outcome Pathway for AOP 260, "CYP2E1 activation and formation of protein adducts leading to neurodegeneration". Key Event nodes and the relationships between them are from AOP-Wiki RDF 97191db (2026-08-01); the green pathway nodes are the molecular pathways mapped to each Key Event and approved in the molAOP Builder (snapshot 2026-08-13).

Steps of the pathway:
- KE1508: CYP2E1 Activation -- [Oxidation by cytochrome P450]
- KE1508: CYP2E1 Activation leads to KE1392: Increase, Oxidative Stress
- KE1392: Increase, Oxidative Stress -- [Oxidative damage response]
- KE1392: Increase, Oxidative Stress -- [Oxidative stress response]
- KE1392: Increase, Oxidative Stress -- [Molecular pathway for oxidative stress]
- KE1392: Increase, Oxidative Stress leads to KE1511: Lipid Peroxidation
- KE1392: Increase, Oxidative Stress leads to KE1512: Unfolded Protein Response
- KE1511: Lipid Peroxidation -- [Ferroptosis]
- KE1511: Lipid Peroxidation leads to KE1509: Protein Adduct Formation
- KE1511: Lipid Peroxidation leads to KE1513: General Apoptosis
- KE1509: Protein Adduct Formation leads to KE1512: Unfolded Protein Response
- KE1512: Unfolded Protein Response -- [Unfolded protein response]
- KE1512: Unfolded Protein Response leads to KE1513: General Apoptosis
- KE1513: General Apoptosis -- [Apoptosis]
- KE1513: General Apoptosis leads to KE1514: Neurodegeneration

Linked pathways: Unfolded protein response; Ferroptosis; Apoptosis; Oxidation by cytochrome P450; Molecular pathway for oxidative stress; Oxidative damage response; Oxidative stress response
Notes on components:
- [Unfolded protein response]: molAOP Builder mapping: high confidence, causative connection; assessment relationship=causative, basis=known, specificity=specific, coverage=complete; approved 2026-07-29T16:18:45.789875
- [Ferroptosis]: molAOP Builder mapping: low confidence, causative connection; assessment relationship=causative, basis=possible, specificity=loose, coverage=keysteps; approved 2026-08-13T12:10:01.056225
- [Apoptosis]: molAOP Builder mapping: high confidence, responsive connection; assessment relationship=responsive, basis=known, specificity=specific, coverage=complete; approved 2026-08-10T10:21:14.400803
- [Oxidation by cytochrome P450]: molAOP Builder mapping: high confidence, causative connection; assessment relationship=causative, basis=known, specificity=includes, coverage=keysteps; approved 2026-08-10T10:32:43.293298
- [Molecular pathway for oxidative stress]: molAOP Builder mapping: high confidence, other connection; assessment relationship=None, basis=None, specificity=None, coverage=None; approved 2026-03-03T08:48:52.213466
- [Oxidative damage response]: molAOP Builder mapping: high confidence, responsive connection; assessment relationship=responsive, basis=known, specificity=includes, coverage=minor; approved 2026-07-29T16:47:55.081287
- [Oxidative stress response]: molAOP Builder mapping: high confidence, responsive connection; assessment relationship=None, basis=None, specificity=None, coverage=None; approved 2026-03-03T11:59:04.831564
References:
- Martens M et al. (2022) Providing Adverse Outcome Pathways from the AOP-Wiki in a Semantic Web Format to Increase Usability and Accessibility of the Content Appl In Vitro Toxicol. PMID 35388368
- Martens M et al. (2018) Introducing WikiPathways as a Data-Source to Support Adverse Outcome Pathways for Regulatory Risk Assessment of Chemicals and Nanomaterials Front Genet. PMID 30622555